Target: RBMXL1
Organism: Homo sapiens
Identifier: Q96E39
Protein name: RNA binding motif protein, X-linked-like-1

Regulation collected from pathway and interaction resources:
Signalling regulators without a cited paper, each acts on RBMXL1: AURKB [PhosphoSite]
hsa-miR-421 targets the mRNA of RBMXL1 [miRTarBase, miRecords; PMID 19802518]
Phosphorylation at Ser326 by AURKB [PhosphoSite]

Intercellular roles and location: intracellular